Increase, Apoptosis leads to increased，Vascular endothelial dysfunction
Key event relationship 3034, AOP-Wiki
Upstream event: Increase, Apoptosis
Downstream event: increased，Vascular endothelial dysfunction

Part of:
- Nrf2 inhibition leading to vascular disrupting effects through activating apoptosis signal pathway and mitochondrial dysfunction (AOP 509)